# Faundes-Banka syndrome
KEGG disease H02653
Category: Congenital malformation

Faundes-Banka syndrome (FABAS) is rare neurodevelopmental disorder characterized by variable combinations of developmental delay, microcephaly, micrognathia and dysmorphism. Mutations in EIF5A cause this disease. EIF5A encodes the eukaryotic translation factor 5A (eIF5A) that plays a pivotal role during translation. It is the only cellular protein known to undergo hypusination that is essential to resolve ribosomal stalling during the translation of proline-rich polypeptides.

[Genes]
EIF5A (eukaryotic translation initiation factor 5A)

[Classification]
Human diseases in ICD-11 classification > 20 Developmental anomalies > Multiple developmental anomalies or syndromes > LD20  Syndromes with central nervous system anomalies as a major feature

[Cross-references]
ICD-11: LD20.Y
OMIM: 619376

[References]
Faundes V et al. Impaired eIF5A function causes a Mendelian disorder that is partially rescued in model systems by spermidine. Nat Commun 12:833 (2021) doi:10.1038/s41467-021-21053-2
Wator E et al. Cryo-EM structure of human eIF5A-DHS complex reveals the molecular basis of hypusination-associated neurodegenerative disorders. Nat Commun 14:1698 (2023) doi:10.1038/s41467-023-37305-2
